5-phospho-alpha-D-ribose 1-diphosphate biosynthesis in Enterococcus faecalis (strain ATCC 700802 / V583)

Class: Metabolic intermediate biosynthesis

Sub-pathway: 5-phospho-alpha-D-ribose 1-diphosphate from D-ribose 5-phosphate (route I)
Step 1 of 1: Putative ribose-phosphate pyrophosphokinase 1, gene prs1 (EF_2073), UniProt Q832Z5, EC 2.7.6.1
  D-ribose 5-phosphate + ATP = 5-phospho-alpha-D-ribose 1-diphosphate + AMP + H(+) [RHEA:15609]
  Cofactors: Mg(2+)
  Location: Cytoplasm
  Evidence for the pathway: by sequence model
Step 1 of 1: Ribose-phosphate pyrophosphokinase 2, gene prs2 (EF_3163), UniProt Q82ZA5, EC 2.7.6.1
  D-ribose 5-phosphate + ATP = 5-phospho-alpha-D-ribose 1-diphosphate + AMP + H(+) [RHEA:15609]
  Cofactors: Mg(2+)
  Location: Cytoplasm
  Function: Involved in the biosynthesis of the central metabolite phospho-alpha-D-ribosyl-1-pyrophosphate (PRPP) via the transfer of pyrophosphoryl group from ATP to 1-hydroxyl of ribose-5-phosphate (Rib-5-P).
  Evidence for the pathway: by sequence model
